Organism: Gallus gallus
Source: miRTarBase
Content: experimentally tested microRNA to target interactions; genes are those of the organism named

Repressed targets with strong evidence (2):
- TGFBR1 (transforming growth factor beta receptor 1): Luciferase reporter assay; PMID 26297836
- LIN28B (lin-28 homolog B): Luciferase reporter assay; PMID 26297836

microRNA: gga-let-7a-5p
